Taz1p (UniProt N1NWI7) (part 34 of 35)

Organism: Saccharomyces cerevisiae S288C

Metabolites:
CL(14:1(9Z)/16:1(11Z)/20:0/22:1(11Z)); CL(14:1(9Z)/16:1(11Z)/20:0/22:1(9Z)); CL(14:1(9Z)/16:1(11Z)/20:1(11Z)/20:1(11Z)); CL(14:1(9Z)/16:1(11Z)/20:1(11Z)/20:1(13Z)); CL(14:1(9Z)/16:1(11Z)/20:1(11Z)/22:0); CL(14:1(9Z)/16:1(11Z)/20:1(11Z)/22:1(11Z)); CL(14:1(9Z)/16:1(11Z)/20:1(11Z)/22:1(9Z)); CL(14:1(9Z)/16:1(11Z)/20:1(13Z)/20:1(11Z)); CL(14:1(9Z)/16:1(11Z)/20:1(13Z)/20:1(13Z)); CL(14:1(9Z)/16:1(11Z)/20:1(13Z)/22:0); CL(14:1(9Z)/16:1(11Z)/20:1(13Z)/22:1(11Z)); CL(14:1(9Z)/16:1(11Z)/20:1(13Z)/22:1(9Z)); CL(14:1(9Z)/16:1(9Z)/14:1(11Z)/16:1(11Z)); CL(14:1(9Z)/16:1(9Z)/14:1(11Z)/16:1(9Z)); CL(14:1(9Z)/16:1(9Z)/14:1(9Z)/16:1(11Z)); CL(14:1(9Z)/16:1(9Z)/14:1(9Z)/16:1(9Z)); CL(14:1(9Z)/16:1(9Z)/16:1(11Z)/16:1(11Z)); CL(14:1(9Z)/16:1(9Z)/16:1(11Z)/16:1(9Z)); CL(14:1(9Z)/16:1(9Z)/16:1(11Z)/18:0); CL(14:1(9Z)/16:1(9Z)/16:1(11Z)/18:1(11Z)); CL(14:1(9Z)/16:1(9Z)/16:1(11Z)/18:1(9Z)); CL(14:1(9Z)/16:1(9Z)/16:1(11Z)/20:0); CL(14:1(9Z)/16:1(9Z)/16:1(11Z)/20:1(11Z)); CL(14:1(9Z)/16:1(9Z)/16:1(11Z)/20:1(13Z)); CL(14:1(9Z)/16:1(9Z)/16:1(11Z)/22:0); CL(14:1(9Z)/16:1(9Z)/16:1(11Z)/22:1(11Z)); CL(14:1(9Z)/16:1(9Z)/16:1(11Z)/22:1(9Z)); CL(14:1(9Z)/16:1(9Z)/16:1(11Z)/24:0); CL(14:1(9Z)/16:1(9Z)/16:1(11Z)/24:1(11Z)); CL(14:1(9Z)/16:1(9Z)/16:1(11Z)/24:1(9Z)); CL(14:1(9Z)/16:1(9Z)/16:1(11Z)/26:0); CL(14:1(9Z)/16:1(9Z)/16:1(11Z)/26:1(11Z)); CL(14:1(9Z)/16:1(9Z)/16:1(11Z)/26:1(9Z)); CL(14:1(9Z)/16:1(9Z)/16:1(9Z)/16:1(11Z)); CL(14:1(9Z)/16:1(9Z)/16:1(9Z)/16:1(9Z)); CL(14:1(9Z)/16:1(9Z)/16:1(9Z)/18:0); CL(14:1(9Z)/16:1(9Z)/16:1(9Z)/18:1(11Z)); CL(14:1(9Z)/16:1(9Z)/16:1(9Z)/18:1(9Z)); CL(14:1(9Z)/16:1(9Z)/16:1(9Z)/20:0); CL(14:1(9Z)/16:1(9Z)/16:1(9Z)/20:1(11Z)); CL(14:1(9Z)/16:1(9Z)/16:1(9Z)/20:1(13Z)); CL(14:1(9Z)/16:1(9Z)/16:1(9Z)/22:0); CL(14:1(9Z)/16:1(9Z)/16:1(9Z)/22:1(11Z)); CL(14:1(9Z)/16:1(9Z)/16:1(9Z)/22:1(9Z)); CL(14:1(9Z)/16:1(9Z)/16:1(9Z)/24:0); CL(14:1(9Z)/16:1(9Z)/16:1(9Z)/24:1(11Z)); CL(14:1(9Z)/16:1(9Z)/16:1(9Z)/24:1(9Z)); CL(14:1(9Z)/16:1(9Z)/16:1(9Z)/26:0); CL(14:1(9Z)/16:1(9Z)/16:1(9Z)/26:1(11Z)); CL(14:1(9Z)/16:1(9Z)/16:1(9Z)/26:1(9Z)); CL(14:1(9Z)/16:1(9Z)/18:0/18:0); CL(14:1(9Z)/16:1(9Z)/18:0/18:1(11Z)); CL(14:1(9Z)/16:1(9Z)/18:0/18:1(9Z)); CL(14:1(9Z)/16:1(9Z)/18:0/20:0); CL(14:1(9Z)/16:1(9Z)/18:0/20:1(11Z)); CL(14:1(9Z)/16:1(9Z)/18:0/20:1(13Z)); CL(14:1(9Z)/16:1(9Z)/18:0/22:0); CL(14:1(9Z)/16:1(9Z)/18:0/22:1(11Z)); CL(14:1(9Z)/16:1(9Z)/18:0/22:1(9Z)); CL(14:1(9Z)/16:1(9Z)/18:0/24:0); CL(14:1(9Z)/16:1(9Z)/18:0/24:1(11Z)); CL(14:1(9Z)/16:1(9Z)/18:0/24:1(9Z)); CL(14:1(9Z)/16:1(9Z)/18:1(11Z)/18:1(11Z)); CL(14:1(9Z)/16:1(9Z)/18:1(11Z)/18:1(9Z)); CL(14:1(9Z)/16:1(9Z)/18:1(11Z)/20:0); CL(14:1(9Z)/16:1(9Z)/18:1(11Z)/20:1(11Z)); CL(14:1(9Z)/16:1(9Z)/18:1(11Z)/20:1(13Z)); CL(14:1(9Z)/16:1(9Z)/18:1(11Z)/22:0); CL(14:1(9Z)/16:1(9Z)/18:1(11Z)/22:1(11Z)); CL(14:1(9Z)/16:1(9Z)/18:1(11Z)/22:1(9Z)); CL(14:1(9Z)/16:1(9Z)/18:1(11Z)/24:0); CL(14:1(9Z)/16:1(9Z)/18:1(11Z)/24:1(11Z)); CL(14:1(9Z)/16:1(9Z)/18:1(11Z)/24:1(9Z)); CL(14:1(9Z)/16:1(9Z)/18:1(9Z)/18:1(11Z)); CL(14:1(9Z)/16:1(9Z)/18:1(9Z)/18:1(9Z)); CL(14:1(9Z)/16:1(9Z)/18:1(9Z)/20:0); CL(14:1(9Z)/16:1(9Z)/18:1(9Z)/20:1(11Z)); CL(14:1(9Z)/16:1(9Z)/18:1(9Z)/20:1(13Z)); CL(14:1(9Z)/16:1(9Z)/18:1(9Z)/22:0); CL(14:1(9Z)/16:1(9Z)/18:1(9Z)/22:1(11Z)); CL(14:1(9Z)/16:1(9Z)/18:1(9Z)/22:1(9Z)); CL(14:1(9Z)/16:1(9Z)/18:1(9Z)/24:0); CL(14:1(9Z)/16:1(9Z)/18:1(9Z)/24:1(11Z)); CL(14:1(9Z)/16:1(9Z)/18:1(9Z)/24:1(9Z)); CL(14:1(9Z)/16:1(9Z)/20:0/20:0); CL(14:1(9Z)/16:1(9Z)/20:0/20:1(11Z)); CL(14:1(9Z)/16:1(9Z)/20:0/20:1(13Z)); CL(14:1(9Z)/16:1(9Z)/20:0/22:0); CL(14:1(9Z)/16:1(9Z)/20:0/22:1(11Z)); CL(14:1(9Z)/16:1(9Z)/20:0/22:1(9Z)); CL(14:1(9Z)/16:1(9Z)/20:1(11Z)/20:1(11Z)); CL(14:1(9Z)/16:1(9Z)/20:1(11Z)/20:1(13Z)); CL(14:1(9Z)/16:1(9Z)/20:1(11Z)/22:0); CL(14:1(9Z)/16:1(9Z)/20:1(11Z)/22:1(11Z)); CL(14:1(9Z)/16:1(9Z)/20:1(11Z)/22:1(9Z)); CL(14:1(9Z)/16:1(9Z)/20:1(13Z)/20:1(11Z)); CL(14:1(9Z)/16:1(9Z)/20:1(13Z)/20:1(13Z)); CL(14:1(9Z)/16:1(9Z)/20:1(13Z)/22:0); CL(14:1(9Z)/16:1(9Z)/20:1(13Z)/22:1(11Z)); CL(14:1(9Z)/16:1(9Z)/20:1(13Z)/22:1(9Z)); CL(14:1(9Z)/18:0/14:1(11Z)/18:0); CL(14:1(9Z)/18:0/14:1(9Z)/18:0); CL(14:1(9Z)/18:0/18:0/18:0); CL(14:1(9Z)/18:0/18:0/18:1(11Z)); CL(14:1(9Z)/18:0/18:0/18:1(9Z)); CL(14:1(9Z)/18:0/18:0/20:0); CL(14:1(9Z)/18:0/18:0/20:1(11Z)); CL(14:1(9Z)/18:0/18:0/20:1(13Z)); CL(14:1(9Z)/18:0/18:0/22:0); CL(14:1(9Z)/18:0/18:0/22:1(11Z)); CL(14:1(9Z)/18:0/18:0/22:1(9Z)); CL(14:1(9Z)/18:0/18:1(11Z)/18:1(11Z)); CL(14:1(9Z)/18:0/18:1(11Z)/18:1(9Z)); CL(14:1(9Z)/18:0/18:1(11Z)/20:0); CL(14:1(9Z)/18:0/18:1(11Z)/20:1(11Z)); CL(14:1(9Z)/18:0/18:1(11Z)/20:1(13Z)); CL(14:1(9Z)/18:0/18:1(11Z)/22:0); CL(14:1(9Z)/18:0/18:1(11Z)/22:1(11Z)); CL(14:1(9Z)/18:0/18:1(11Z)/22:1(9Z)); CL(14:1(9Z)/18:0/18:1(9Z)/18:1(11Z)); CL(14:1(9Z)/18:0/18:1(9Z)/18:1(9Z)); CL(14:1(9Z)/18:0/18:1(9Z)/20:0); CL(14:1(9Z)/18:0/18:1(9Z)/20:1(11Z)); CL(14:1(9Z)/18:0/18:1(9Z)/20:1(13Z)); CL(14:1(9Z)/18:0/18:1(9Z)/22:0); CL(14:1(9Z)/18:0/18:1(9Z)/22:1(11Z)); CL(14:1(9Z)/18:0/18:1(9Z)/22:1(9Z)); CL(14:1(9Z)/18:0/20:0/20:0); CL(14:1(9Z)/18:0/20:0/20:1(11Z)); CL(14:1(9Z)/18:0/20:0/20:1(13Z)); CL(14:1(9Z)/18:0/20:1(11Z)/20:1(11Z)); CL(14:1(9Z)/18:0/20:1(11Z)/20:1(13Z)); CL(14:1(9Z)/18:0/20:1(13Z)/20:1(11Z)); CL(14:1(9Z)/18:0/20:1(13Z)/20:1(13Z)); CL(14:1(9Z)/18:1(11Z)/14:1(11Z)/18:1(11Z)); CL(14:1(9Z)/18:1(11Z)/14:1(11Z)/18:1(9Z)); CL(14:1(9Z)/18:1(11Z)/14:1(9Z)/18:1(11Z)); CL(14:1(9Z)/18:1(11Z)/14:1(9Z)/18:1(9Z)); CL(14:1(9Z)/18:1(11Z)/18:1(11Z)/18:1(11Z)); CL(14:1(9Z)/18:1(11Z)/18:1(11Z)/18:1(9Z)); CL(14:1(9Z)/18:1(11Z)/18:1(11Z)/20:0); CL(14:1(9Z)/18:1(11Z)/18:1(11Z)/20:1(11Z)); CL(14:1(9Z)/18:1(11Z)/18:1(11Z)/20:1(13Z)); CL(14:1(9Z)/18:1(11Z)/18:1(11Z)/22:0); CL(14:1(9Z)/18:1(11Z)/18:1(11Z)/22:1(11Z)); CL(14:1(9Z)/18:1(11Z)/18:1(11Z)/22:1(9Z)); CL(14:1(9Z)/18:1(11Z)/18:1(9Z)/18:1(11Z)); CL(14:1(9Z)/18:1(11Z)/18:1(9Z)/18:1(9Z)); CL(14:1(9Z)/18:1(11Z)/18:1(9Z)/20:0); CL(14:1(9Z)/18:1(11Z)/18:1(9Z)/20:1(11Z)); CL(14:1(9Z)/18:1(11Z)/18:1(9Z)/20:1(13Z)); CL(14:1(9Z)/18:1(11Z)/18:1(9Z)/22:0); CL(14:1(9Z)/18:1(11Z)/18:1(9Z)/22:1(11Z)); CL(14:1(9Z)/18:1(11Z)/18:1(9Z)/22:1(9Z)); CL(14:1(9Z)/18:1(11Z)/20:0/20:0); CL(14:1(9Z)/18:1(11Z)/20:0/20:1(11Z)); CL(14:1(9Z)/18:1(11Z)/20:0/20:1(13Z)); CL(14:1(9Z)/18:1(11Z)/20:1(11Z)/20:1(11Z)); CL(14:1(9Z)/18:1(11Z)/20:1(11Z)/20:1(13Z)); CL(14:1(9Z)/18:1(11Z)/20:1(13Z)/20:1(11Z)); CL(14:1(9Z)/18:1(11Z)/20:1(13Z)/20:1(13Z)); CL(14:1(9Z)/18:1(9Z)/14:1(11Z)/18:1(11Z)); CL(14:1(9Z)/18:1(9Z)/14:1(11Z)/18:1(9Z)); CL(14:1(9Z)/18:1(9Z)/14:1(9Z)/18:1(11Z)); CL(14:1(9Z)/18:1(9Z)/14:1(9Z)/18:1(9Z)); CL(14:1(9Z)/18:1(9Z)/18:1(11Z)/18:1(11Z)); CL(14:1(9Z)/18:1(9Z)/18:1(11Z)/18:1(9Z)); CL(14:1(9Z)/18:1(9Z)/18:1(11Z)/20:0); CL(14:1(9Z)/18:1(9Z)/18:1(11Z)/20:1(11Z)); CL(14:1(9Z)/18:1(9Z)/18:1(11Z)/20:1(13Z)); CL(14:1(9Z)/18:1(9Z)/18:1(11Z)/22:0); CL(14:1(9Z)/18:1(9Z)/18:1(11Z)/22:1(11Z)); CL(14:1(9Z)/18:1(9Z)/18:1(11Z)/22:1(9Z)); CL(14:1(9Z)/18:1(9Z)/18:1(9Z)/18:1(11Z)); CL(14:1(9Z)/18:1(9Z)/18:1(9Z)/18:1(9Z)); CL(14:1(9Z)/18:1(9Z)/18:1(9Z)/20:0); CL(14:1(9Z)/18:1(9Z)/18:1(9Z)/20:1(11Z)); CL(14:1(9Z)/18:1(9Z)/18:1(9Z)/20:1(13Z)); CL(14:1(9Z)/18:1(9Z)/18:1(9Z)/22:0); CL(14:1(9Z)/18:1(9Z)/18:1(9Z)/22:1(11Z)); CL(14:1(9Z)/18:1(9Z)/18:1(9Z)/22:1(9Z)); CL(14:1(9Z)/18:1(9Z)/20:0/20:0); CL(14:1(9Z)/18:1(9Z)/20:0/20:1(11Z)); CL(14:1(9Z)/18:1(9Z)/20:0/20:1(13Z)); CL(14:1(9Z)/18:1(9Z)/20:1(11Z)/20:1(11Z)); CL(14:1(9Z)/18:1(9Z)/20:1(11Z)/20:1(13Z)); CL(14:1(9Z)/18:1(9Z)/20:1(13Z)/20:1(11Z)); CL(14:1(9Z)/18:1(9Z)/20:1(13Z)/20:1(13Z)); CL(14:1(9Z)/20:0/14:1(11Z)/20:0); CL(14:1(9Z)/20:0/14:1(9Z)/20:0); CL(14:1(9Z)/20:1(11Z)/14:1(11Z)/20:1(11Z)); CL(14:1(9Z)/20:1(11Z)/14:1(11Z)/20:1(13Z)); CL(14:1(9Z)/20:1(11Z)/14:1(9Z)/20:1(11Z)); CL(14:1(9Z)/20:1(11Z)/14:1(9Z)/20:1(13Z)); CL(14:1(9Z)/20:1(13Z)/14:1(11Z)/20:1(11Z)); CL(14:1(9Z)/20:1(13Z)/14:1(11Z)/20:1(13Z)); CL(14:1(9Z)/20:1(13Z)/14:1(9Z)/20:1(11Z)); CL(14:1(9Z)/20:1(13Z)/14:1(9Z)/20:1(13Z)); CL(14:1(9Z)/22:0/14:1(11Z)/22:0); CL(14:1(9Z)/22:0/14:1(9Z)/22:0); CL(14:1(9Z)/22:1(11Z)/14:1(11Z)/22:1(11Z)); CL(14:1(9Z)/22:1(11Z)/14:1(11Z)/22:1(9Z)); CL(14:1(9Z)/22:1(11Z)/14:1(9Z)/22:1(11Z)); CL(14:1(9Z)/22:1(11Z)/14:1(9Z)/22:1(9Z)); CL(14:1(9Z)/22:1(9Z)/14:1(11Z)/22:1(11Z)); CL(14:1(9Z)/22:1(9Z)/14:1(11Z)/22:1(9Z)); CL(14:1(9Z)/22:1(9Z)/14:1(9Z)/22:1(11Z)); CL(14:1(9Z)/22:1(9Z)/14:1(9Z)/22:1(9Z)); CL(15:0/15:0/15:0/15:0); CL(15:0/15:0/15:0/15:1(11Z)); CL(15:0/15:0/15:0/15:1(9Z)); CL(15:0/15:0/15:0/23:1(11Z)); CL(15:0/15:0/15:0/23:1(9Z)); CL(15:0/15:0/15:0/25:0); CL(15:0/15:0/15:0/25:1(11Z)); CL(15:0/15:0/15:0/25:1(9Z)); CL(15:0/15:0/15:0/27:0); CL(15:0/15:0/15:0/27:1(11Z)); CL(15:0/15:0/15:0/27:1(9Z)); CL(15:0/15:0/15:1(11Z)/23:1(11Z)); CL(15:0/15:0/15:1(11Z)/23:1(9Z)); CL(15:0/15:0/15:1(11Z)/25:0); CL(15:0/15:0/15:1(11Z)/25:1(11Z)); CL(15:0/15:0/15:1(11Z)/25:1(9Z)); CL(15:0/15:0/15:1(11Z)/27:0); CL(15:0/15:0/15:1(11Z)/27:1(11Z)); CL(15:0/15:0/15:1(11Z)/27:1(9Z)); CL(15:0/15:0/15:1(9Z)/23:1(11Z)); CL(15:0/15:0/15:1(9Z)/23:1(9Z)); CL(15:0/15:0/15:1(9Z)/25:0); CL(15:0/15:0/15:1(9Z)/25:1(11Z)); CL(15:0/15:0/15:1(9Z)/25:1(9Z)); CL(15:0/15:0/15:1(9Z)/27:0); CL(15:0/15:0/15:1(9Z)/27:1(11Z)); CL(15:0/15:0/15:1(9Z)/27:1(9Z)); CL(15:0/15:0/16:0/16:1(11Z)); CL(15:0/15:0/16:0/16:1(9Z)); CL(15:0/15:0/16:0/18:0); CL(15:0/15:0/16:0/18:1(11Z)); CL(15:0/15:0/16:0/18:1(9Z)); CL(15:0/15:0/16:0/20:0); CL(15:0/15:0/16:0/20:1(11Z)); CL(15:0/15:0/16:0/20:1(13Z)); CL(15:0/15:0/16:0/22:0); CL(15:0/15:0/16:0/22:1(11Z)); CL(15:0/15:0/16:0/22:1(9Z)); CL(15:0/15:0/16:0/24:0); CL(15:0/15:0/16:0/24:1(11Z)); CL(15:0/15:0/16:0/24:1(9Z)); CL(15:0/15:0/16:0/26:0); CL(15:0/15:0/16:0/26:1(11Z)); CL(15:0/15:0/16:0/26:1(9Z)); CL(15:0/15:0/16:1(11Z)/18:0); CL(15:0/15:0/16:1(11Z)/18:1(11Z)); CL(15:0/15:0/16:1(11Z)/18:1(9Z)); CL(15:0/15:0/16:1(11Z)/20:0); CL(15:0/15:0/16:1(11Z)/20:1(11Z)); CL(15:0/15:0/16:1(11Z)/20:1(13Z)); CL(15:0/15:0/16:1(11Z)/22:0); CL(15:0/15:0/16:1(11Z)/22:1(11Z)); CL(15:0/15:0/16:1(11Z)/22:1(9Z)); CL(15:0/15:0/16:1(11Z)/24:0); CL(15:0/15:0/16:1(11Z)/24:1(11Z)); CL(15:0/15:0/16:1(11Z)/24:1(9Z)); CL(15:0/15:0/16:1(11Z)/26:0); CL(15:0/15:0/16:1(11Z)/26:1(11Z)); CL(15:0/15:0/16:1(11Z)/26:1(9Z)); CL(15:0/15:0/16:1(9Z)/18:0); CL(15:0/15:0/16:1(9Z)/18:1(11Z)); CL(15:0/15:0/16:1(9Z)/18:1(9Z)); CL(15:0/15:0/16:1(9Z)/20:0); CL(15:0/15:0/16:1(9Z)/20:1(11Z)); CL(15:0/15:0/16:1(9Z)/20:1(13Z)); CL(15:0/15:0/16:1(9Z)/22:0); CL(15:0/15:0/16:1(9Z)/22:1(11Z)); CL(15:0/15:0/16:1(9Z)/22:1(9Z)); CL(15:0/15:0/16:1(9Z)/24:0); CL(15:0/15:0/16:1(9Z)/24:1(11Z)); CL(15:0/15:0/16:1(9Z)/24:1(9Z)); CL(15:0/15:0/16:1(9Z)/26:0); CL(15:0/15:0/16:1(9Z)/26:1(11Z)); CL(15:0/15:0/16:1(9Z)/26:1(9Z)); CL(15:0/15:0/18:0/18:1(11Z)); CL(15:0/15:0/18:0/18:1(9Z)); CL(15:0/15:0/18:0/20:0); CL(15:0/15:0/18:0/20:1(11Z)); CL(15:0/15:0/18:0/20:1(13Z)); CL(15:0/15:0/18:0/22:0); CL(15:0/15:0/18:0/22:1(11Z)); CL(15:0/15:0/18:0/22:1(9Z)); CL(15:0/15:0/18:0/24:0); CL(15:0/15:0/18:0/24:1(11Z)); CL(15:0/15:0/18:0/24:1(9Z)); CL(15:0/15:0/18:1(11Z)/20:0); CL(15:0/15:0/18:1(11Z)/20:1(11Z)); CL(15:0/15:0/18:1(11Z)/20:1(13Z)); CL(15:0/15:0/18:1(11Z)/22:0); CL(15:0/15:0/18:1(11Z)/22:1(11Z)); CL(15:0/15:0/18:1(11Z)/22:1(9Z)); CL(15:0/15:0/18:1(11Z)/24:0); CL(15:0/15:0/18:1(11Z)/24:1(11Z)); CL(15:0/15:0/18:1(11Z)/24:1(9Z)); CL(15:0/15:0/18:1(9Z)/20:0); CL(15:0/15:0/18:1(9Z)/20:1(11Z)); CL(15:0/15:0/18:1(9Z)/20:1(13Z)); CL(15:0/15:0/18:1(9Z)/22:0); CL(15:0/15:0/18:1(9Z)/22:1(11Z)); CL(15:0/15:0/18:1(9Z)/22:1(9Z)); CL(15:0/15:0/18:1(9Z)/24:0); CL(15:0/15:0/18:1(9Z)/24:1(11Z)); CL(15:0/15:0/18:1(9Z)/24:1(9Z)); CL(15:0/15:0/20:0/20:1(11Z)); CL(15:0/15:0/20:0/20:1(13Z)); CL(15:0/15:0/20:0/22:0); CL(15:0/15:0/20:0/22:1(11Z)); CL(15:0/15:0/20:0/22:1(9Z)); CL(15:0/15:0/20:1(11Z)/22:0); CL(15:0/15:0/20:1(11Z)/22:1(11Z)); CL(15:0/15:0/20:1(11Z)/22:1(9Z)); CL(15:0/15:0/20:1(13Z)/22:0); CL(15:0/15:0/20:1(13Z)/22:1(11Z)); CL(15:0/15:0/20:1(13Z)/22:1(9Z)); CL(15:0/15:1(11Z)/15:0/15:1(11Z)); CL(15:0/15:1(11Z)/15:0/15:1(9Z)); CL(15:0/15:1(11Z)/15:1(11Z)/15:1(11Z)); CL(15:0/15:1(11Z)/15:1(11Z)/15:1(9Z)); CL(15:0/15:1(11Z)/15:1(11Z)/23:1(11Z)); CL(15:0/15:1(11Z)/15:1(11Z)/23:1(9Z)); CL(15:0/15:1(11Z)/15:1(11Z)/25:0); CL(15:0/15:1(11Z)/15:1(11Z)/25:1(11Z)); CL(15:0/15:1(11Z)/15:1(11Z)/25:1(9Z)); CL(15:0/15:1(11Z)/15:1(11Z)/27:0); CL(15:0/15:1(11Z)/15:1(11Z)/27:1(11Z)); CL(15:0/15:1(11Z)/15:1(11Z)/27:1(9Z)); CL(15:0/15:1(11Z)/15:1(9Z)/15:1(11Z)); CL(15:0/15:1(11Z)/15:1(9Z)/15:1(9Z)); CL(15:0/15:1(11Z)/15:1(9Z)/23:1(11Z)); CL(15:0/15:1(11Z)/15:1(9Z)/23:1(9Z)); CL(15:0/15:1(11Z)/15:1(9Z)/25:0); CL(15:0/15:1(11Z)/15:1(9Z)/25:1(11Z)); CL(15:0/15:1(11Z)/15:1(9Z)/25:1(9Z)); CL(15:0/15:1(11Z)/15:1(9Z)/27:0); CL(15:0/15:1(11Z)/15:1(9Z)/27:1(11Z)); CL(15:0/15:1(11Z)/15:1(9Z)/27:1(9Z)); CL(15:0/15:1(11Z)/16:0/16:0); CL(15:0/15:1(11Z)/16:0/16:1(11Z)); CL(15:0/15:1(11Z)/16:0/16:1(9Z)); CL(15:0/15:1(11Z)/16:0/18:0); CL(15:0/15:1(11Z)/16:0/18:1(11Z)); CL(15:0/15:1(11Z)/16:0/18:1(9Z)); CL(15:0/15:1(11Z)/16:0/20:0); CL(15:0/15:1(11Z)/16:0/20:1(11Z)); CL(15:0/15:1(11Z)/16:0/20:1(13Z)); CL(15:0/15:1(11Z)/16:0/22:0); CL(15:0/15:1(11Z)/16:0/22:1(11Z)); CL(15:0/15:1(11Z)/16:0/22:1(9Z)); CL(15:0/15:1(11Z)/16:0/24:0); CL(15:0/15:1(11Z)/16:0/24:1(11Z)); CL(15:0/15:1(11Z)/16:0/24:1(9Z)); CL(15:0/15:1(11Z)/16:0/26:0); CL(15:0/15:1(11Z)/16:0/26:1(11Z)); CL(15:0/15:1(11Z)/16:0/26:1(9Z)); CL(15:0/15:1(11Z)/16:1(11Z)/16:1(11Z)); CL(15:0/15:1(11Z)/16:1(11Z)/16:1(9Z)); CL(15:0/15:1(11Z)/16:1(11Z)/18:0); CL(15:0/15:1(11Z)/16:1(11Z)/18:1(11Z)); CL(15:0/15:1(11Z)/16:1(11Z)/18:1(9Z)); CL(15:0/15:1(11Z)/16:1(11Z)/20:0); CL(15:0/15:1(11Z)/16:1(11Z)/20:1(11Z)); CL(15:0/15:1(11Z)/16:1(11Z)/20:1(13Z)); CL(15:0/15:1(11Z)/16:1(11Z)/22:0); CL(15:0/15:1(11Z)/16:1(11Z)/22:1(11Z)); CL(15:0/15:1(11Z)/16:1(11Z)/22:1(9Z)); CL(15:0/15:1(11Z)/16:1(11Z)/24:0); CL(15:0/15:1(11Z)/16:1(11Z)/24:1(11Z)); CL(15:0/15:1(11Z)/16:1(11Z)/24:1(9Z)); CL(15:0/15:1(11Z)/16:1(11Z)/26:0); CL(15:0/15:1(11Z)/16:1(11Z)/26:1(11Z)); CL(15:0/15:1(11Z)/16:1(11Z)/26:1(9Z)); CL(15:0/15:1(11Z)/16:1(9Z)/16:1(11Z)); CL(15:0/15:1(11Z)/16:1(9Z)/16:1(9Z)); CL(15:0/15:1(11Z)/16:1(9Z)/18:0); CL(15:0/15:1(11Z)/16:1(9Z)/18:1(11Z)); CL(15:0/15:1(11Z)/16:1(9Z)/18:1(9Z)); CL(15:0/15:1(11Z)/16:1(9Z)/20:0); CL(15:0/15:1(11Z)/16:1(9Z)/20:1(11Z)); CL(15:0/15:1(11Z)/16:1(9Z)/20:1(13Z)); CL(15:0/15:1(11Z)/16:1(9Z)/22:0); CL(15:0/15:1(11Z)/16:1(9Z)/22:1(11Z)); CL(15:0/15:1(11Z)/16:1(9Z)/22:1(9Z)); CL(15:0/15:1(11Z)/16:1(9Z)/24:0); CL(15:0/15:1(11Z)/16:1(9Z)/24:1(11Z)); CL(15:0/15:1(11Z)/16:1(9Z)/24:1(9Z)); CL(15:0/15:1(11Z)/16:1(9Z)/26:0); CL(15:0/15:1(11Z)/16:1(9Z)/26:1(11Z)); CL(15:0/15:1(11Z)/16:1(9Z)/26:1(9Z)); CL(15:0/15:1(11Z)/18:0/18:0); CL(15:0/15:1(11Z)/18:0/18:1(11Z)); CL(15:0/15:1(11Z)/18:0/18:1(9Z)); CL(15:0/15:1(11Z)/18:0/20:0); CL(15:0/15:1(11Z)/18:0/20:1(11Z)); CL(15:0/15:1(11Z)/18:0/20:1(13Z)); CL(15:0/15:1(11Z)/18:0/22:0); CL(15:0/15:1(11Z)/18:0/22:1(11Z)); CL(15:0/15:1(11Z)/18:0/22:1(9Z)); CL(15:0/15:1(11Z)/18:0/24:0); CL(15:0/15:1(11Z)/18:0/24:1(11Z)); CL(15:0/15:1(11Z)/18:0/24:1(9Z)); CL(15:0/15:1(11Z)/18:1(11Z)/18:1(11Z)); CL(15:0/15:1(11Z)/18:1(11Z)/18:1(9Z)); CL(15:0/15:1(11Z)/18:1(11Z)/20:0); CL(15:0/15:1(11Z)/18:1(11Z)/20:1(11Z)); CL(15:0/15:1(11Z)/18:1(11Z)/20:1(13Z)); CL(15:0/15:1(11Z)/18:1(11Z)/22:0); CL(15:0/15:1(11Z)/18:1(11Z)/22:1(11Z)); CL(15:0/15:1(11Z)/18:1(11Z)/22:1(9Z)); CL(15:0/15:1(11Z)/18:1(11Z)/24:0); CL(15:0/15:1(11Z)/18:1(11Z)/24:1(11Z)); CL(15:0/15:1(11Z)/18:1(11Z)/24:1(9Z)); CL(15:0/15:1(11Z)/18:1(9Z)/18:1(11Z)); CL(15:0/15:1(11Z)/18:1(9Z)/18:1(9Z)); CL(15:0/15:1(11Z)/18:1(9Z)/20:0); CL(15:0/15:1(11Z)/18:1(9Z)/20:1(11Z)); CL(15:0/15:1(11Z)/18:1(9Z)/20:1(13Z)); CL(15:0/15:1(11Z)/18:1(9Z)/22:0); CL(15:0/15:1(11Z)/18:1(9Z)/22:1(11Z)); CL(15:0/15:1(11Z)/18:1(9Z)/22:1(9Z)); CL(15:0/15:1(11Z)/18:1(9Z)/24:0); CL(15:0/15:1(11Z)/18:1(9Z)/24:1(11Z)); CL(15:0/15:1(11Z)/18:1(9Z)/24:1(9Z)); CL(15:0/15:1(11Z)/20:0/20:0); CL(15:0/15:1(11Z)/20:0/20:1(11Z)); CL(15:0/15:1(11Z)/20:0/20:1(13Z)); CL(15:0/15:1(11Z)/20:0/22:0); CL(15:0/15:1(11Z)/20:0/22:1(11Z)); CL(15:0/15:1(11Z)/20:0/22:1(9Z)); CL(15:0/15:1(11Z)/20:1(11Z)/20:1(11Z)); CL(15:0/15:1(11Z)/20:1(11Z)/20:1(13Z)); CL(15:0/15:1(11Z)/20:1(11Z)/22:0); CL(15:0/15:1(11Z)/20:1(11Z)/22:1(11Z)); CL(15:0/15:1(11Z)/20:1(11Z)/22:1(9Z)); CL(15:0/15:1(11Z)/20:1(13Z)/20:1(11Z)); CL(15:0/15:1(11Z)/20:1(13Z)/20:1(13Z)); CL(15:0/15:1(11Z)/20:1(13Z)/22:0); CL(15:0/15:1(11Z)/20:1(13Z)/22:1(11Z)); CL(15:0/15:1(11Z)/20:1(13Z)/22:1(9Z)); CL(15:0/15:1(9Z)/15:0/15:1(11Z)); CL(15:0/15:1(9Z)/15:0/15:1(9Z)); CL(15:0/15:1(9Z)/15:1(11Z)/15:1(11Z)); CL(15:0/15:1(9Z)/15:1(11Z)/15:1(9Z)); CL(15:0/15:1(9Z)/15:1(11Z)/23:1(11Z)); CL(15:0/15:1(9Z)/15:1(11Z)/23:1(9Z)); CL(15:0/15:1(9Z)/15:1(11Z)/25:0); CL(15:0/15:1(9Z)/15:1(11Z)/25:1(11Z)); CL(15:0/15:1(9Z)/15:1(11Z)/25:1(9Z)); CL(15:0/15:1(9Z)/15:1(11Z)/27:0); CL(15:0/15:1(9Z)/15:1(11Z)/27:1(11Z)); CL(15:0/15:1(9Z)/15:1(11Z)/27:1(9Z)); CL(15:0/15:1(9Z)/15:1(9Z)/15:1(11Z)); CL(15:0/15:1(9Z)/15:1(9Z)/15:1(9Z)); CL(15:0/15:1(9Z)/15:1(9Z)/23:1(11Z)); CL(15:0/15:1(9Z)/15:1(9Z)/23:1(9Z)); CL(15:0/15:1(9Z)/15:1(9Z)/25:0); CL(15:0/15:1(9Z)/15:1(9Z)/25:1(11Z)); CL(15:0/15:1(9Z)/15:1(9Z)/25:1(9Z)); CL(15:0/15:1(9Z)/15:1(9Z)/27:0); CL(15:0/15:1(9Z)/15:1(9Z)/27:1(11Z)); CL(15:0/15:1(9Z)/15:1(9Z)/27:1(9Z)); CL(15:0/15:1(9Z)/16:0/16:0); CL(15:0/15:1(9Z)/16:0/16:1(11Z)); CL(15:0/15:1(9Z)/16:0/16:1(9Z)); CL(15:0/15:1(9Z)/16:0/18:0); CL(15:0/15:1(9Z)/16:0/18:1(11Z)); CL(15:0/15:1(9Z)/16:0/18:1(9Z)); CL(15:0/15:1(9Z)/16:0/20:0); CL(15:0/15:1(9Z)/16:0/20:1(11Z)); CL(15:0/15:1(9Z)/16:0/20:1(13Z)); CL(15:0/15:1(9Z)/16:0/22:0); CL(15:0/15:1(9Z)/16:0/22:1(11Z)); CL(15:0/15:1(9Z)/16:0/22:1(9Z)); CL(15:0/15:1(9Z)/16:0/24:0); CL(15:0/15:1(9Z)/16:0/24:1(11Z)); CL(15:0/15:1(9Z)/16:0/24:1(9Z)); CL(15:0/15:1(9Z)/16:0/26:0); CL(15:0/15:1(9Z)/16:0/26:1(11Z)); CL(15:0/15:1(9Z)/16:0/26:1(9Z)); CL(15:0/15:1(9Z)/16:1(11Z)/16:1(11Z)); CL(15:0/15:1(9Z)/16:1(11Z)/16:1(9Z)); CL(15:0/15:1(9Z)/16:1(11Z)/18:0); CL(15:0/15:1(9Z)/16:1(11Z)/18:1(11Z)); CL(15:0/15:1(9Z)/16:1(11Z)/18:1(9Z)); CL(15:0/15:1(9Z)/16:1(11Z)/20:0); CL(15:0/15:1(9Z)/16:1(11Z)/20:1(11Z)); CL(15:0/15:1(9Z)/16:1(11Z)/20:1(13Z)); CL(15:0/15:1(9Z)/16:1(11Z)/22:0); CL(15:0/15:1(9Z)/16:1(11Z)/22:1(11Z)); CL(15:0/15:1(9Z)/16:1(11Z)/22:1(9Z)); CL(15:0/15:1(9Z)/16:1(11Z)/24:0); CL(15:0/15:1(9Z)/16:1(11Z)/24:1(11Z)); CL(15:0/15:1(9Z)/16:1(11Z)/24:1(9Z)); CL(15:0/15:1(9Z)/16:1(11Z)/26:0); CL(15:0/15:1(9Z)/16:1(11Z)/26:1(11Z)); CL(15:0/15:1(9Z)/16:1(11Z)/26:1(9Z)); CL(15:0/15:1(9Z)/16:1(9Z)/16:1(11Z)); CL(15:0/15:1(9Z)/16:1(9Z)/16:1(9Z)); CL(15:0/15:1(9Z)/16:1(9Z)/18:0); CL(15:0/15:1(9Z)/16:1(9Z)/18:1(11Z)); CL(15:0/15:1(9Z)/16:1(9Z)/18:1(9Z)); CL(15:0/15:1(9Z)/16:1(9Z)/20:0); CL(15:0/15:1(9Z)/16:1(9Z)/20:1(11Z)); CL(15:0/15:1(9Z)/16:1(9Z)/20:1(13Z)); CL(15:0/15:1(9Z)/16:1(9Z)/22:0); CL(15:0/15:1(9Z)/16:1(9Z)/22:1(11Z)); CL(15:0/15:1(9Z)/16:1(9Z)/22:1(9Z)); CL(15:0/15:1(9Z)/16:1(9Z)/24:0); CL(15:0/15:1(9Z)/16:1(9Z)/24:1(11Z)); CL(15:0/15:1(9Z)/16:1(9Z)/24:1(9Z)); CL(15:0/15:1(9Z)/16:1(9Z)/26:0); CL(15:0/15:1(9Z)/16:1(9Z)/26:1(11Z)); CL(15:0/15:1(9Z)/16:1(9Z)/26:1(9Z)); CL(15:0/15:1(9Z)/18:0/18:0); CL(15:0/15:1(9Z)/18:0/18:1(11Z)); CL(15:0/15:1(9Z)/18:0/18:1(9Z)); CL(15:0/15:1(9Z)/18:0/20:0); CL(15:0/15:1(9Z)/18:0/20:1(11Z)); CL(15:0/15:1(9Z)/18:0/20:1(13Z)); CL(15:0/15:1(9Z)/18:0/22:0); CL(15:0/15:1(9Z)/18:0/22:1(11Z)); CL(15:0/15:1(9Z)/18:0/22:1(9Z)); CL(15:0/15:1(9Z)/18:0/24:0); CL(15:0/15:1(9Z)/18:0/24:1(11Z)); CL(15:0/15:1(9Z)/18:0/24:1(9Z)); CL(15:0/15:1(9Z)/18:1(11Z)/18:1(11Z)); CL(15:0/15:1(9Z)/18:1(11Z)/18:1(9Z)); CL(15:0/15:1(9Z)/18:1(11Z)/20:0); CL(15:0/15:1(9Z)/18:1(11Z)/20:1(11Z)); CL(15:0/15:1(9Z)/18:1(11Z)/20:1(13Z)); CL(15:0/15:1(9Z)/18:1(11Z)/22:0); CL(15:0/15:1(9Z)/18:1(11Z)/22:1(11Z)); CL(15:0/15:1(9Z)/18:1(11Z)/22:1(9Z)); CL(15:0/15:1(9Z)/18:1(11Z)/24:0); CL(15:0/15:1(9Z)/18:1(11Z)/24:1(11Z)); CL(15:0/15:1(9Z)/18:1(11Z)/24:1(9Z)); CL(15:0/15:1(9Z)/18:1(9Z)/18:1(11Z)); CL(15:0/15:1(9Z)/18:1(9Z)/18:1(9Z)); CL(15:0/15:1(9Z)/18:1(9Z)/20:0); CL(15:0/15:1(9Z)/18:1(9Z)/20:1(11Z)); CL(15:0/15:1(9Z)/18:1(9Z)/20:1(13Z)); CL(15:0/15:1(9Z)/18:1(9Z)/22:0); 2-MLCL(10:0/10:0/12:0/0:0); 2-MLCL(10:0/10:0/14:0/0:0); 2-MLCL(10:0/12:0/12:0/0:0); 2-MLCL(10:0/10:0/14:1(9Z)/0:0); 2-MLCL(10:0/10:0/16:0/0:0); 2-MLCL(10:0/12:0/14:0/0:0); 2-MLCL(12:0/12:0/12:0/0:0); 2-MLCL(10:0/10:0/16:1(9Z)/0:0); 2-MLCL(10:0/12:0/14:1(9Z)/0:0); 2-MLCL(10:0/10:0/18:0/0:0); 2-MLCL(10:0/12:0/16:0/0:0); 2-MLCL(10:0/14:0/14:0/0:0); 2-MLCL(12:0/12:0/14:0/0:0); 2-MLCL(10:0/10:0/18:1(9Z)/0:0); 2-MLCL(10:0/12:0/16:1(9Z)/0:0); 2-MLCL(10:0/14:0/14:1(9Z)/0:0); 2-MLCL(12:0/12:0/14:1(9Z)/0:0); 2-MLCL(10:0/10:0/20:0/0:0); 2-MLCL(10:0/12:0/18:0/0:0); 2-MLCL(10:0/14:0/16:0/0:0); 2-MLCL(10:0/15:0/15:0/0:0); 2-MLCL(12:0/12:0/16:0/0:0); 2-MLCL(12:0/14:0/14:0/0:0); 2-MLCL(10:0/10:0/20:1(11Z)/0:0); 2-MLCL(10:0/12:0/18:1(9Z)/0:0); 2-MLCL(10:0/14:0/16:1(9Z)/0:0); 2-MLCL(10:0/14:1(9Z)/16:0/0:0); 2-MLCL(10:0/15:0/15:1(9Z)/0:0); 2-MLCL(12:0/12:0/16:1(9Z)/0:0); 2-MLCL(12:0/14:0/14:1(9Z)/0:0); 2-MLCL(10:0/14:1(9Z)/16:1(9Z)/0:0); 2-MLCL(10:0/15:1(9Z)/15:1(9Z)/0:0); 2-MLCL(12:0/14:1(9Z)/14:1(9Z)/0:0); 2-MLCL(10:0/10:0/22:0/0:0); 2-MLCL(10:0/12:0/20:0/0:0); 2-MLCL(10:0/14:0/18:0/0:0); 2-MLCL(10:0/16:0/16:0/0:0); 2-MLCL(12:0/12:0/18:0/0:0); 2-MLCL(12:0/14:0/16:0/0:0); 2-MLCL(12:0/15:0/15:0/0:0); 2-MLCL(14:0/14:0/14:0/0:0); 2-MLCL(10:0/12:0/20:1(11Z)/0:0); 2-MLCL(10:0/14:0/18:1(9Z)/0:0); 2-MLCL(10:0/14:1(9Z)/18:0/0:0); 2-MLCL(10:0/16:0/16:1(9Z)/0:0); 2-MLCL(12:0/12:0/18:1(9Z)/0:0); 2-MLCL(12:0/14:0/16:1(9Z)/0:0); 2-MLCL(12:0/14:1(9Z)/16:0/0:0); 2-MLCL(12:0/15:0/15:1(9Z)/0:0); 2-MLCL(14:0/14:0/14:1(9Z)/0:0); 2-MLCL(10:0/14:1(9Z)/18:1(9Z)/0:0); 2-MLCL(10:0/16:1(9Z)/16:1(9Z)/0:0); 2-MLCL(12:0/14:1(9Z)/16:1(9Z)/0:0); 2-MLCL(12:0/15:1(9Z)/15:1(9Z)/0:0); 2-MLCL(14:0/14:1(9Z)/14:1(9Z)/0:0); 2-MLCL(14:1(9Z)/14:1(9Z)/14:1(9Z)/0:0); 2-MLCL(10:0/15:0/18:0/0:0); 2-MLCL(12:0/15:0/16:0/0:0); 2-MLCL(14:0/14:0/15:0/0:0); 2-MLCL(10:0/10:0/23:1(9Z)/0:0); 2-MLCL(10:0/15:0/18:1(9Z)/0:0); 2-MLCL(10:0/15:1(9Z)/18:0/0:0); 2-MLCL(12:0/15:0/16:1(9Z)/0:0); 2-MLCL(12:0/15:1(9Z)/16:0/0:0); 2-MLCL(14:0/14:0/15:1(9Z)/0:0); 2-MLCL(14:0/14:1(9Z)/15:0/0:0); 2-MLCL(10:0/15:1(9Z)/18:1(9Z)/0:0); 2-MLCL(12:0/15:1(9Z)/16:1(9Z)/0:0); 2-MLCL(14:0/14:1(9Z)/15:1(9Z)/0:0); 2-MLCL(14:1(9Z)/14:1(9Z)/15:0/0:0); 2-MLCL(10:0/10:0/24:0/0:0); 2-MLCL(10:0/12:0/22:0/0:0); 2-MLCL(10:0/14:0/20:0/0:0); 2-MLCL(10:0/16:0/18:0/0:0); 2-MLCL(12:0/12:0/20:0/0:0); 2-MLCL(12:0/14:0/18:0/0:0); 2-MLCL(12:0/16:0/16:0/0:0); 2-MLCL(14:0/14:0/16:0/0:0); 2-MLCL(14:0/15:0/15:0/0:0); 2-MLCL(10:0/14:0/20:1(11Z)/0:0); 2-MLCL(10:0/14:1(9Z)/20:0/0:0); 2-MLCL(10:0/16:0/18:1(9Z)/0:0); 2-MLCL(10:0/16:1(9Z)/18:0/0:0); 2-MLCL(12:0/12:0/20:1(11Z)/0:0); 2-MLCL(12:0/14:0/18:1(9Z)/0:0); 2-MLCL(12:0/14:1(9Z)/18:0/0:0); 2-MLCL(12:0/16:0/16:1(9Z)/0:0); 2-MLCL(14:0/14:0/16:1(9Z)/0:0); 2-MLCL(14:0/14:1(9Z)/16:0/0:0); 2-MLCL(14:0/15:0/15:1(9Z)/0:0); 2-MLCL(14:1(9Z)/15:0/15:0/0:0); 2-MLCL(10:0/14:1(9Z)/20:1(11Z)/0:0); 2-MLCL(10:0/16:1(9Z)/18:1(9Z)/0:0); 2-MLCL(12:0/14:1(9Z)/18:1(9Z)/0:0); 2-MLCL(12:0/16:1(9Z)/16:1(9Z)/0:0); 2-MLCL(14:0/14:1(9Z)/16:1(9Z)/0:0); 2-MLCL(14:0/15:1(9Z)/15:1(9Z)/0:0); 2-MLCL(14:1(9Z)/14:1(9Z)/16:0/0:0); 2-MLCL(14:1(9Z)/15:0/15:1(9Z)/0:0); 2-MLCL(10:0/10:0/25:0/0:0); 2-MLCL(10:0/15:0/20:0/0:0); 2-MLCL(12:0/15:0/18:0/0:0); 2-MLCL(14:0/15:0/16:0/0:0); 2-MLCL(15:0/15:0/15:0/0:0); 2-MLCL(10:0/12:0/23:1(9Z)/0:0); 2-MLCL(10:0/15:0/20:1(11Z)/0:0); 2-MLCL(10:0/15:1(9Z)/20:0/0:0); 2-MLCL(12:0/15:0/18:1(9Z)/0:0); 2-MLCL(12:0/15:1(9Z)/18:0/0:0); 2-MLCL(14:0/15:0/16:1(9Z)/0:0); 2-MLCL(14:0/15:1(9Z)/16:0/0:0); 2-MLCL(14:1(9Z)/15:0/16:0/0:0); 2-MLCL(15:0/15:0/15:1(9Z)/0:0); 2-MLCL(10:0/15:1(9Z)/20:1(11Z)/0:0); 2-MLCL(12:0/15:1(9Z)/18:1(9Z)/0:0); 2-MLCL(14:0/15:1(9Z)/16:1(9Z)/0:0); 2-MLCL(14:1(9Z)/15:0/16:1(9Z)/0:0); 2-MLCL(14:1(9Z)/15:1(9Z)/16:0/0:0); 2-MLCL(15:0/15:1(9Z)/15:1(9Z)/0:0); 2-MLCL(14:1(9Z)/15:1(9Z)/16:1(9Z)/0:0); 2-MLCL(15:1(9Z)/15:1(9Z)/15:1(9Z)/0:0); 2-MLCL(10:0/10:0/26:0/0:0); 2-MLCL(10:0/12:0/24:0/0:0); 2-MLCL(10:0/14:0/22:0/0:0); 2-MLCL(10:0/16:0/20:0/0:0); 2-MLCL(10:0/18:0/18:0/0:0); 2-MLCL(12:0/12:0/22:0/0:0); 2-MLCL(12:0/14:0/20:0/0:0); 2-MLCL(12:0/16:0/18:0/0:0); 2-MLCL(14:0/14:0/18:0/0:0); 2-MLCL(14:0/16:0/16:0/0:0)